Candidate Homo sapiens genes, from OCR of the figure and alias matching: NPC1L1, ABCG8, ABCG5, FABP4, HMGCR, ACAT2, ACY1, TG, MTTP
Candidate Mus musculus genes, from OCR of the figure and alias matching: Npc1l1, Abcg8, Abcg5, fa, Fabp4, Hmgcr, Acat2, Acy1, Tg, pl, Mttp

Caption: Bile acids enrich both hepatic and gallbladder bile. Sterols undergo micellar solubilization in the intestinal lumen, and uptake occurs at the enterocyte brush border. The NPC1L1, located at the apical membrane of the enterocytes, governs the active uptake of cholesterol and plant sterols across the brush border membrane of the enterocytes. Ezetimibe specifically inhibits the NPC1L1 pathway. The ATP-binding cassette transporters ABCG5/G8, also located at the enterocyte brush border, promote the active efflux of cholesterol and plant sterols from the enterocytes into the intestinal lumen for fecal excretion. In the enterocyte, new synthesis of cholesterol occurs from acetate (by 3-hydroxy-3-methylglutaryl-CoA reductase, or HMGCR). The esterification of intracellular cholesterol requires the acyl-CoA:cholesterol acyltransferase isoform 2 (ACAT2). Chylomicrons are assembled following triacylglycerol (TG) and phospholipid (PL) synthesis, steps requiring facilitated transport of fatty acids (FAs) and monoacylglycerol (MG) into the enterocytes, which include their FA binding protein 4 (FABP4)-mediated transport into the smooth endoplasmic reticulum. This step is followed by synthesis of diacylglycerol (DG) and TG, whereas PL synthesis is dependent on glucose transport into the smooth endoplasmic reticulum and synthesis of α-glycerophosphate (α-GP) and phosphatidic acid (PA). Apolipoprotein (APO)-B48 and activity of microsomal triglyceride transfer protein (MTTP) are required for assembly of chylomicrons before their secretion into the lymph. Thus, final chylomicron particles contain a core of triglycerides and cholesteryl esters surrounded by a surface enriched with PLs (mainly phosphatidylcholine), unesterified cholesterol, and apolipoproteins, including A-I, A-II, A-IV, B-48, C-I, and C-III. APO C-II and APO-E are acquired when the chylomicrons enter the circulation , , . Adapted from .
Paper: Recent advances in understanding and managing cholesterol gallstones. Agostino Di Ciaula, et al. F1000Res. 2018;7:F1000 Faculty Rev-1529. PMC6173119, F2
Pathway figure: Regulation of intestinal cholesterol absorption and role of the Niemann-Pick C1-like 1 protein (NPC1L1) at the enterocyte level in humans
